Reaction: S-adenosyl-L-homocysteine + 2-[3-Carboxy-3-(methylammonio)propyl]-L-histidine = S-adenosyl-L-methionine + 2-(3-amino-3-carboxypropyl)-L-histidine
Not balanced or not checked.
Compounds:
- S-adenosyl-L-homocysteine (MNXM1102167; chebi:57856), C14H20N6O5S, charge 0, SMILES NC1=NC=NC2=C1N=CN2[C@@H]1O[C@H](CSCC[C@H]([NH3+])C(=O)[O-])[C@@H](O)[C@H]1O
- 2-[3-Carboxy-3-(methylammonio)propyl]-L-histidine (MNXM735141; seedM:cpd02858), C12H17N5O4*2, charge 0, SMILES [*]NC(=O)[C@H](CC1=CNC(CC[C@H]([NH2+]C)C(=O)[O-])=N1)NC([*])=O
- S-adenosyl-L-methionine (MNXM1363767; chebi:59789), C15H23N6O5S, charge 1, SMILES C[S+](CC[C@H]([NH3+])C(=O)[O-])C[C@H]1O[C@@H](N2C=NC3=C2N=CN=C3N)[C@H](O)[C@@H]1O
- 2-(3-amino-3-carboxypropyl)-L-histidine (MNXM3804; chebi:17144), C10H16N4O4, charge 0, SMILES NC(CCC1=NC=C(C[C@H](N)C(=O)O)N1)C(=O)O

The same reaction in each source database:
- ModelSEED: S-Adenosyl-L-methionine + 2-(3-Carboxy-3-aminopropyl)-L-histidine = S-Adenosyl-homocysteine + H+ + 2-[3-Carboxy-3-(methylammonio)propyl]-L-histidine

Names: S-Adenosyl-L-methionine:2-(3-carboxy-3-aminopropyl)-L-histidine methyltransferase; R04481; S-Adenosyl-L-methionine:2-(3-carboxy-3-aminopropyl)-L-histidine; diphthine synthase; methyltransferase
EC numbers: 2.1.1.98 (diphthine synthase)
Source identifiers: ModelSEED rxn03091
MetaNetX MNXR151438
